Possible Homo sapiens genes, matched automatically to the figure's text: PTEN, PDCD4, MTOR

Caption: Cyclic adenosine monophosphate (cAMP)-cAMP response element binding (CREB)-miR-21- programmed cell death protein 4 (PDCD4) axis. In cystic kidney cells, elevation of phosphorylated CREB protein through activation of protein kinase A (PKA) has pleiotropic activities. The microRNA-21 (miR-21) gene is identified as a target of this protein, for which the binding site is within the proximal promoter, thus conferring the transcription of miR-21. Phosphatase and tensin homolog (PTEN) is known as a negative regulator of the PTEN/phosphoinositide 3-kinase (PI3K)/Akt/mammalian target of rapamycin (mTOR) pathway, whereas PDCD4 is recognized to inactivate PI3K/Akt signaling to regulate cell growth. Class IA PI3Ks are heterodimeric enzymes containing a p110 catalytic and a p85 regulatory subunit, for which the free monomer variant, p85α, may act as a negative regulator of PI3K signaling so as to reduce PI3K/Akt activation. As an oncogenic miRNA, miR-21 has been demonstrated to target multiple genes in the mTOR pathway to induce cell growth in tumor cells, including PTEN, PDCD4, and p85α. However, in cystic kidney cells, only the role of PDCD4 in the mTOR pathway is revealed to date. RG-012 is a single-stranded chemically modified oligonucleotide that binds to and inhibits the function of miR-21 for the treatment of Alport syndrome. The finding that miR-21 inhibits apoptosis of cyst epithelial cells, likely through direct repression of its target gene PDCD4, makes the manipulation of miR-21 expression by miR-21 inhibitors such as RG-012 a possible therapeutic approach for polycystic kidney diseases. Abbreviations: ATP, adenosine triphosphate; TSC, tuberous sclerosis complex.
Paper: MicroRNAs and Polycystic Kidney Disease. Dantong Li, et al. Kidney Med. 2020 Nov-Dec;2(6):762-770. PMC7729224, F2
Pathway figure: Cyclic adenosine monophosphate (cAMP)-cAMP response element binding (CREB)-miR-21- programmed cell death protein 4 (PDCD4) axis
